MNXR160292: Phosphatidate phosphatase(16:0/18:3(6Z,9Z,12Z))

Reaction: 1,2-Diacyl-sn-glycerol(16:0/18:3(6Z,9Z,12Z)) (MNXM1091515) + phosphate (MNXM9) = 1-hexadecanoyl-2-6,9,12-octadecatrienoyl-sn-glycerol-3-phosphate (MNXM1093529) + H2O (WATER)
Not balanced or not checked.

The same reaction in each source database:
- BiGG PAPA_PALM_GLNA_c (Phosphatidate phosphatase(16:0/18:3(6Z,9Z,12Z))): Phosphate + 1,2-Diacyl-sn-glycerol(16:0/18:3(6Z,9Z,12Z)) = H2O H2O + 1-hexadecanoyl-2-6,9,12-octadecatrienoyl-sn-glycerol-3-phosphate
